Reaction: CO2 (MNXM13) + [Dihydrolipoyllysine-residue (2-methylpropanoyl)transferase] S-(3-methylbutanoyl)dihydrolipoyllysine (MNXM730791) = 4-methyl-2-oxopentanoate (MNXM404) + Enzyme N6-(lipoyl)lysine (MNXM741250)
Not balanced or not checked.
Compounds:
- CO2 (MNXM13; chebi:16526), CO2, charge 0, SMILES O=C=O
- [Dihydrolipoyllysine-residue (2-methylpropanoyl)transferase] S-(3-methylbutanoyl)dihydrolipoyllysine (MNXM730791; keggC:C15975), C13H24NO2S2*, charge 0, SMILES [*]NC(=O)CCCC[C@@H](S)CCSC(=O)CC(C)C
- 4-methyl-2-oxopentanoate (MNXM404; chebi:17865), C6H9O3, charge -1, SMILES CC(C)CC(=O)C(=O)[O-]
- Enzyme N6-(lipoyl)lysine (MNXM741250; keggC:C15972), C8H14NOS2*, charge 0, SMILES [*]NC(=O)CCCC[C@@H]1CCSS1

The same reaction in each source database:
- KEGG: 4-Methyl-2-oxopentanoate + Enzyme N6-(lipoyl)lysine <=> [Dihydrolipoyllysine-residue (2-methylpropanoyl)transferase] S-(3-methylbutanoyl)dihydrolipoyllysine + CO2

Names: 4-methyl-2-oxopentanoate:[dihydrolipoyllysine-residue (2-methylpropanoyl)transferase] lipoyllysine 2-oxidoreductase (decarboxylating, acceptor-2-methylpropanoylating); 3-methyl-2-oxobutanoate dehydrogenase (2-methylpropanoyl-transferring)
EC numbers: 1.2.4.4 (3-methyl-2-oxobutanoate dehydrogenase (2-methylpropanoyl-transferring))
Source identifiers: KEGG R01702
MetaNetX MNXR107132
